Hypothesis of “The regulation of H3K27me3 on S
Whole-genome regulation analysis of histone H3 lysin 27 trimethylation in subclinical mastitis cows infected by Staphylococcus aureus. Yanghua He, et al. BMC Genomics. 2016;17:565. PMC4977872, Fig. 9

Hypothesis of “The regulation of H3K27me3 on S. aureus subclinical mastitis susceptibility in dairy cows lymphocytes”. This cartoon shows the interaction of signaling networks induced by S. aureus infection including MHC I pathway, T cell receptor pathway and cytokines-cytokine receptor interaction signaling pathway, in which γ-interferon mediates MHC I to act on CD8 T cells and nature killer cells for killing the target cells. Cytokine genes IL10, IL13RA1 and CXCL10 participate in the synthesis of γ-interferon. ARG1 gene is involved in cell responses to identify S. aureus and then induces the immune interaction. However, H3K27me3 regulates expressions of these key genes in this immune signaling network

Candidate Homo sapiens genes, from OCR of the figure and alias matching: IFNG, B2M, IL10, CXCL10
